SynGO synapse annotation of Dnm1
Organism: Mus musculus
Type: Gene Ontology causal activity model
Rationale: The authors generate dynamin 1 knockout (KO) mice. In fig 3 they demonstrate by electron microscopy that in cortical cultures from these mice, there is an accumulation of clathrin-coated profiles that remain attached to the plasma membrane, clearly indicating a deficiency in the fission of clathrin-coated pits. In fig 5 they use synaptopHlourin (both synaptobrevin and synaptotagmin versions) to measure synaptic vesicle (SV) endocytosis. If one compares fig 5A (no baflomycin) to fig 5B (with baflomycin) one sees that during an intense stimulation (30 secs of 10 Hz stimulus) there is a big difference between wt and KO in terms of the amount of SV recycling. However, at the end of the stimulus (30 sec) the rates of recovery and thus the rates of endocytosis are exactly the same (compare the slopes of the black lines in A versus B). Thus, dynamin 1 is required for SV endocytosis only during active stimulation and not during recovery.. Experimental description: From the abstract, "Unexpectedly, mice lacking dynamin 1 were able to form functional synapses, even though their postnatal viability was limited. However, during spontaneous network activity, branched, tubular plasma membrane invaginations accumulated, capped by clathrin-coated pits, in synapses of dynamin 1-knockout mice. Synaptic vesicle endocytosis was severely impaired during strong exogenous stimulation but resumed efficiently when the stimulus was terminated".

Annotated activities:
1. activity of Dnm1 [PMID 17463283]
   part of: synaptic vesicle endocytosis (occurs in neocortex) [PMID 17463283]

Gene products: Dnm1